aseanostatin P5
Homo sapiens, Comparative Toxicogenomics Database, MeSH C069642

Aseanostatin P5 results in increased activity of protein:
- CASP3 (PMID 12712407)

Aseanostatin P5 results in decreased secretion of protein:
- MPO (PMID 7765980)

Interactions in context:
- aseanostatin P5 binds to and results in increased activity of NMUR1 protein (PMID 31378678)
- aseanostatin P5 binds to and results in increased activity of UTS2R protein (PMID 31378678)

Effects on cell and tissue processes:
- [aseanostatin P5 affects arachidonic acid metabolic process] which results in decreased abundance of 5-hydroxy-6,8,11,14-eicosatetraenoic acid, in PC-3 Cells (PMID 12712407)
- aseanostatin P5 results in increased negative regulation of cell population proliferation, in PC-3 Cells (PMID 12712407)
- 5-hydroxy-6,8,11,14-eicosatetraenoic acid inhibits the reaction [aseanostatin P5 results in increased positive regulation of apoptotic process], in PC-3 Cells (PMID 12712407)
- aseanostatin P5 results in increased positive regulation of apoptotic process, in PC-3 Cells (PMID 12712407)
- aseanostatin P5 results in increased positive regulation of cysteine-type endopeptidase activity involved in apoptotic process, in PC-3 Cells (PMID 12712407)
